ENPP3 (ectonucleotide pyrophosphatase/phosphodiesterase 3)
Signalling relations curated in SPIKE. Organism: Homo sapiens.

Interacts with: GRB2 [PMID 17474147]